Organism: Arabidopsis thaliana
Source: PlantGSEA

Genes (41):
ACAT2, AT1G31910, AT1G74470, AT2G18620, AT3G14510, AT3G14530, AT3G20160, AT3G29430, AT3G32040, AT3G54250, AT5G58784, CDPMEK, CLA1, CPT, cPT1, cPT4, cPT5, cPT6, DXPS1, DXPS3, DXR, FPS1, FPS2, GGPS1, GGPS2,
GGPS3, GGPS4, GGPS6, HDR, HDS, HMG1, HMG2, HMGS, IPP1, IPP2, ISPD, ISPF, MK, MVD1, SPS1, SPS2

Gene list: KEGG_TERPENOID_BACKBONE_BIOSYNTHESIS
Terpenoid backbone biosynthesis
Collection: other
